Caption: Biosynthetic pathway of DMSP/DMS by marine algae through assimilatory sulfate reduction via methionine enzymatic biotransformation. The reaction processes involved in seawater sulfate assimilation by marine algae species are as follows: (1) carrier-bound sulfate reduction, (2) transsulfuration to methionine biosynthesis, (3) transamination, (4) reduction, (5) methylation, (6) oxidative decarboxylation, and (7) cleavage/degradation [scheme modified from Stefels () and Kiene et al. ()]. Calculated fractionation factors for S-bonding (α34Scompound-methionine) in metabolic intermediates are provided in SI Materials and Experimental Methods and Table S4.
Paper: Sulfur isotope variability of oceanic DMSP generation and its contributions to marine biogenic sulfur emissions. Harry Oduro, et al. Proc Natl Acad Sci U S A. 2012 Jun 5;109(23):9012-9016. PMC3384129, F1
Pathway figure: Biosynthetic pathway of DMSP/DMS by marine algae through assimilatory sulfate reduction via methionine enzymatic biotransformation
